Pathway figure: MiR-21-mediated suppression of Smad7 induces TGFB1 and can be inhibited by activation of Nrf2 in alcohol-treated lung fibroblasts
Paper: MiR-21-mediated suppression of Smad7 induces TGFβ1 and can be inhibited by activation of Nrf2 in alcohol-treated lung fibroblasts. Lucian T. Marts, et al. Alcohol Clin Exp Res. ;41(11):1875-1885. PMC5659938, F11
Text mining of the figure suggests these Homo sapiens genes: STAT3, SMAD7, TGFB1
Text mining of the figure suggests these Mus musculus genes: Stat3, Smad7, Tgfb1

Caption: Alcohol exposure increases miR-21. Smad7 protein expression is then suppressed by miR-21. Inhibition of Smad7 leads to an increase in TGFβ1 signaling and augmentation of TGFβ1 gene and protein expression. TGFβ1 then amplifies miR-21 gene expression via positive feedback and inhibits Nrf2 (as previously shown by our group). MiR-21 and Smad7 expression can be normalized by the Nrf2 activator, SFP, which diminishes TGFβ1 and TGFβ1-mediated amplification of miR-21.
